# Thymol
Organism: Homo sapiens

Receptors in cell-cell communication lists:
TRPV3 (Transient receptor potential cation channel subfamily V member 3): listed by MetaLinksDB; metabolite activation; score 753